A microbial biotransformation rule
Carbonochloridate -> mono Carbonate
Aerobic Likelihood: Very likely
EAWAG-BBD Reaction(s):
spontaneous

Rule bt0026: Acid chloride -> Carboxylate.